Organism: Bos taurus
Type: enzyme
EC: 3.6.5.5
General function: Involved in GTP binding
Specific function: Microtubule-associated force-producing protein involved in producing microtubule bundles and able to bind and hydrolyze GTP. Most probably involved in vesicular trafficking processes. Involved in receptor-mediated endocytosis (By similarity).

## Associated metabolites
Phosphate

Protein: Dynamin-1 (gene DNM1, UniProt Q08DF4, BMDBP00164)